Pathway figure: Binding of specific signalling proteins to phosphorylated tyrosine residues on KIT following receptor activation and the subsequent signalling events leading to mast cell responses
Paper: Pharmacological targeting of the KIT growth factor receptor: a therapeutic consideration for mast cell disorders. B M Jensen, et al. Br J Pharmacol. 2008 Aug;154(8):1572-1582. PMC2518463, Figure 2
Possible Homo sapiens genes, matched automatically to the figure's text: KIT, FYN, LYN, BTK, GRB2, CRK, JAK2, STAT1, STAT3

Caption: Binding of specific signalling proteins to phosphorylated tyrosine residues on KIT following receptor activation and the subsequent signalling events leading to mast cell responses. For clarity, only one receptor is shown in the figure. SCF-induced KIT dimerization enhances the tyrosine kinase activity associated with the split catalytic domain. This results in phosphorylation of specific tyrosine residues within the cytosolic domain of KIT. The tyrosine kinase, Lyn, may also contribute to this response. The consequential recruitment of critical signalling molecules such as the tyrosine kinases, Lyn and Fyn, the adaptor molecules, SHC and Grb2 and the signalling enzymes, PI3K and phospholipase Cγ, results in the activation of the Ras–Raf–mitogen-activated protein kinase (MAPK) pathway, the enhancement of intracellular calcium levels, and the activation of transcription factors leading to mast cell growth, differentiation and survival; enhanced cell migration and chemotaxis; and cytokine production. Activation of the JAK2 and STAT1/3/5 likely contributes to these responses. Concurrent with these events, KIT induces activation of the Tec kinase Btk and the adaptor molecule NTAL (non-T-cell activation linker), resulting in an enhancement of antigen-mediated degranulation and cytokine production. (For further details, please refer to ; ; ; ; ; , ; ; .)
